Possible Homo sapiens genes, matched automatically to the figure's text: CXCL8, NFKB1, TNF, TGFB1

Caption: Overview of signal transduction events in HNECs infected with RSV.
Paper: A nuclear factor-κB signaling pathway via protein kinase C δ regulates replication of respiratory syncytial virus in polarized normal human nasal epithelial cells. Tomoyuki Masaki, et al. Mol Biol Cell. 2011 Jul 1;22(13):2144-2156. PMC3128518, F8
Pathway figure: Overview of signal transduction events in HNECs infected with RSV
